# 3,4-dehydroadipyl-CoA semialdehyde dehydrogenase
KEGG ortholog K15514
Symbol: boxD
EC: 1.2.1.77

## Reactions catalysed
  3,4-Didehydroadipyl-CoA semialdehyde + NADP+ + H2O <=> 3,4-Didehydroadipyl-CoA + NADPH + H+ (R09554)

## Pathways
  Benzoate degradation (map00362)
  Microbial metabolism in diverse environments (map01120)
